Ectonucleoside triphosphate diphosphohydrolase 5 (gene ENTPD5, UniProt O75356, HMDBP00879, locus 14q24); also called CD39 antigen-like 4, ER-UDPase, NTPDase 5, Nucleoside diphosphatase, SubName: Ectonucleoside triphosphate diphosphohydrolase 5, isoform CRA_d, Guanosine-diphosphatase ENTPD5, Uridine-diphosphatase ENTPD5, GDPase ENTPD5, UDPase ENTPD5

Organism: Homo sapiens
EC: 3.6.1.6
Location: Cytoplasmic; Endoplasmic reticulum lumen
General function: Involved in hydrolase activity
Specific function: Uridine diphosphatase (UDPase) that promotes protein N-glycosylation and ATP level regulation. UDP hydrolysis promotes protein N-glycosylation and folding in the endoplasmic reticulum, as well as elevated ATP consumption in the cytosol via an ATP hydrolysis cycle. Together with CMPK1 and AK1, constitutes an ATP hydrolysis cycle that converts ATP to AMP and results in a compensatory increase in aerobic glycolysis. Also hydrolyzes GDP and IDP but not any other nucleoside di-, mono- or triphosphates, nor thiamine pyrophosphate. Plays a key role in the AKT1-PTEN signaling pathway by promoting glycolysis in proliferating cells in response to phosphoinositide 3-kinase (PI3K) signaling (By similarity).
Domains: GDA1_CD39 (PF01150)

Reactions
reaction R00328 (experimental data)
A nucleoside diphosphate + Water = a nucleotide + Phosphate (experimental data)
reaction R00155 (experimental data)
reaction R00961 (experimental data)

Pathways
Adenine phosphoribosyltransferase deficiency (APRT) (SMP00535); Adenosine Deaminase Deficiency (SMP00144); Adenylosuccinate Lyase Deficiency (SMP00167); AICA-Ribosiduria (SMP00168); Azathioprine Action Pathway (SMP00427); Gout or Kelley-Seegmiller Syndrome (SMP00365); Lesch-Nyhan Syndrome (LNS) (SMP00364); Mercaptopurine Action Pathway (SMP00428); Mitochondrial DNA depletion syndrome (SMP00536); Molybdenum Cofactor Deficiency (SMP00203); Myoadenylate deaminase deficiency (SMP00537); protein glycosylation; Purine metabolism (map00230); Purine metabolism (map00230); Purine Nucleoside Phosphorylase Deficiency (SMP00210); Pyrimidine metabolism (map00240); Thioguanine Action Pathway (SMP00430); Xanthine Dehydrogenase Deficiency (Xanthinuria) (SMP00220); Xanthinuria type I (SMP00512); Xanthinuria type II (SMP00513)

Associated metabolites
Calcium; Magnesium; Thiamine pyrophosphate; ADP; Guanosine diphosphate; CDP; dTDP; Inosinic acid; Uridine 5'-monophosphate; Uridine 5'-diphosphate; Guanosine monophosphate; Phosphate; Water; IDP

Gene Ontology
Biological process: glycolysis; cell proliferation; cell growth; 'de novo' posttranslational protein folding; ATP metabolic process; regulation of phosphatidylinositol 3-kinase cascade; protein N-linked glycosylation
Cellular component: integral to membrane; endoplasmic reticulum membrane; endoplasmic reticulum
Function: catalytic activity; hydrolase activity
Molecular function: guanosine-diphosphatase activity; uridine-diphosphatase activity

References
PMID 19159218, PMID 15489334, PMID 16335952, PMID 9676430, PMID 11181995